Curated chemical-gene interactions, Comparative Toxicogenomics Database
Organism: Macaca mulatta

The compound results in increased expression of protein:
- CXCL8, IL6 (PMID 28208028)

Interactions in context:
- Smoke inhibits the reaction [the compound results in increased expression of CXCL8 protein] (PMID 28208028)
- Smoke inhibits the reaction [the compound results in increased expression of IL6 protein] (PMID 28208028)

Compound: lipopolysaccharide, E. coli O26-B6 (MeSH C433788)
